Reaction: NADH (MNXM10) + Cytochrome c (MNXM1108008) = Reduced cytochrome c (MNXM731982) + NAD(+) (MNXM8)
Not balanced or not checked.

The same reaction in each source database:
- SABIO-RK: NADH + H+ + Cytochrome c = NAD+ + Reduced cytochrome c

Names: nitric oxide dioxygenase; unspecific monooxygenase; cytochrome-b5 reductase; NADPH--hemoprotein reductase
EC numbers: 1.1.1; 1.14.12.17 (nitric oxide dioxygenase); 1.14.14.1 (unspecific monooxygenase); 1.16.1.3 (Deleted entry); 1.5.1; 1.6.2.2 (cytochrome-b5 reductase); 1.6.2.4 (NADPH--hemoprotein reductase); 1.6.99.3 (Deleted entry)
Source identifiers: SABIO-RK 6673
MetaNetX MNXR141716
